The therapeutic system based on EVs used for the delivery of nucleic acid drugs targeting gene mutation sites for the precise treatment of CRC with the BRAFV600E mutation
Extracellular vesicle-mediated gene therapy targets BRAFV600E-mutant colorectal cancer by inhibiting the MEK1/2-ERK1/2 pathway. Di Wang, et al. J Nanobiotechnology. 2025;23(NA). PMC11843959, F1

Schematic illustration of the therapeutic system based on EVs used for the delivery of nucleic acid drugs targeting gene mutation sites for the precise treatment of CRC with the BRAFV600E mutation. siBRAFV600E was transfected into HEK293T cells via a lentiviral vector to stably produce EVs carrying siBRAFV600E. After treatment with these EVs- siBRAFV600E, the BRAF-MEK1/2-ERK1/2 pathway was inhibited in CRC cells. Subcutaneous xenograft tumor models and metastasis models of CRC cell lines were used to validate the therapeutic effects and toxicity of the EVs-siBRAFV600E. The efficacy of the EVs-siBRAFV600E was further confirmed via PDX models

Text mining of the figure suggests these Homo sapiens genes: PARTICL, BRAF, MAP2K2, MAP2K1, MAPK3, MAPK1, PODXL
